UQCRB (ubiquinol-cytochrome c reductase binding protein)
Signalling relations curated in SPIKE. Organism: Homo sapiens.

- Interacts with: MAGEA4 (IP) [PMID 16189514]; MAGEA1 (IP) [PMID 16189514]